Organism: Homo sapiens
Source: PhosphoSitePlus regulatory sites

Modified sites with a known effect (4):
- Y60 phosphorylation: GKDRSSFyVNGLTLG | domain Profilin | function: molecular association, regulation | protein binding: ACTA1 (induced) | PMID 18573880
- S72 phosphorylation: TLGGQKCsVIRDSLL | domain Profilin | function: molecular association, regulation; intracellular localization | process: carcinogenesis, induced; apoptosis, inhibited; signaling pathway regulation; cell growth, altered | protein binding: ACTA1 (disrupted) | note: destabilizes I?Ba and increases NFkB signaling | PMID 34235154
- Y129 phosphorylation: GLINKKCyEMASHLR | domain Profilin | function: protein stabilization; molecular association, regulation | process: carcinogenesis, induced; cell growth, induced; transcription, induced | protein binding: VHL (induced) | note: prevents degradation of HIF-1a | PMID 24747440
- S138 phosphorylation: MASHLRRsQY_____ | domain Profilin | function: molecular association, regulation; intracellular localization; activity, inhibited | process: cell cycle regulation; carcinogenesis, induced; cell growth, inhibited; cell motility, induced; cell growth, induced; apoptosis, inhibited | protein binding: ACTA1 (disrupted); Huntingtin (disrupted); VASP (disrupted) | note: migration and invasion ; inhibits cell migration; inhibits anitumor activity of profilin-1 in the nucleus | PMID 18573880; 25084196; 25681442; 30814249

Protein: PFN1 (profilin 1)
Protein type: Actin-binding; Cytoskeletal; Motility/polarity/chemotaxis
UniProt: P07737
